Caption: Comparison of the reactions and genes available from AraCyc v.10.0 and PlantSEED for FAD biosynthesis. For the creation of the PlantSEED subsystem named “Riboflavin, FMN and FAD biosynthesis in plants,” 17 gene–reaction associations found in AraCyc were excised (black type with strike-through), and four additional gene–reaction associations curated from the literature were added (purple). Green indicates agreement between AraCyc and PlantSEED. Furthermore, two additional reactions were added to the pathway based on experimental support (yellow boxes). For the other reactions in the pathway, AraCyc contained the correct gene–reaction associations, and these were incorporated into the subsystem. The full list of genes is found in Table S3. The abbreviations and Roman numerals used to represent the reactions and metabolites, respectively, are detailed in the associated diagram found online at http://plantseed.theseed.org. The current version of AraCyc (11.5) includes the updated curation shown here.
Paper: High-throughput comparison, functional annotation, and metabolic modeling of plant genomes using the PlantSEED resource. Samuel M. D. Seaver, et al. Proc Natl Acad Sci U S A. 2014 Jul 1;111(26):9645-9650. PMC4084441, F2
Pathway figure: Comparison of the reactions and genes available from AraCyc v.10.0 and PlantSEED for FAD biosynthesis
